MNXR134460: reaction in the MetaNetX namespace

Reaction: 4,4-dimethyl-5alpha-cholesta-8,24-dien-3beta-ol = 4alpha-methylcholest-8-en-3beta-ol
Not balanced or not checked.
Compounds:
- 4,4-dimethyl-5alpha-cholesta-8,24-dien-3beta-ol (MNXM37116; chebi:18364), C29H48O, charge 0, SMILES CC(C)=CCC[C@@H](C)[C@H]1CC[C@H]2C3=C(CC[C@]12C)[C@@]1(C)CC[C@H](O)C(C)(C)[C@@H]1CC3
- 4alpha-methylcholest-8-en-3beta-ol (MNXM736086; chebi:28432), C28H48O, charge 0, SMILES CC(C)CCC[C@@H](C)[C@H]1CC[C@H]2C3=C(CC[C@]12C)[C@@]1(C)CC[C@H](O)[C@@H](C)C1CC3

The same reaction in each source database:
- ModelSEED rxn03189: 14-Demethyllanosterol = 4alpha-Methylcholesta-8-en-3beta-ol
